Relations of Homo sapiens ASL in KEGG, through Pathway Commons
The pairs below are inferred automatically from reactions and complexes. Any citations are for those, not for the pair itself.

ASL catalyses a step that precedes the step catalysed by RARS1 [PMID 2263616, 6784763, 9256435, 16055448]; RARS2 [PMID 6784763].